photosynthesis light reactions I (plastocyanin)

Organism: Arabidopsis thaliana
Source: AraCyc PMN 17

Steps:
1. hν [cytosol] + 2 plastoquinone + 4 H+ [out] + 2 H2O [in] => 2 plastoquinol + 4 H+ [in] + dioxygen [in] (EC 1.10.3.9; PSII-RXN)
   enzyme: photosystem II, encoded by AT4G37230, AT3G50820
   enzyme: photosystem II, encoded by PsbS (AT1G44575.1); located in chloroplast thylakoid. Note: binds chlorophyll, but contributes to photoprotective light energy dissipation rather to photosynthetic light harvesting. Nuclear encoded.
2. a plastoquinol + 2 oxidized plastocyanin [in] + 2 H+ [out] => a plastoquinone + 4 H+ [in] + 2 reduced plastocyanin [in] (EC 7.1.1.6; PLASTOQUINOL--PLASTOCYANIN-REDUCTASE-RXN)
   enzyme: plastoquinol--plastocyanin reductase, encoded by AT4G03280, ATCG00720
3. hν [cytosol] + a reduced plastocyanin [in] + an oxidized ferredoxin [iron-sulfur] cluster [out] => an oxidized plastocyanin [in] + a reduced ferredoxin [iron-sulfur] cluster [out] (EC 1.97.1.12; RXN-15479)
   enzyme: PsaD, encoded by PsaD-1 (AT4G02770); located in chloroplast; evidence: PMID 11687207, 14996217. Note: PSI-D interacts strongly with and plays an important function in the docking of ferredoxin. PSI-D binds tightly to PSI-C in plant PSI [PMID 11687207]. The Arabidopsis genome has two PsaD genes, PsaD-1 (AT4G02770) and PsaD-2 (AT1G03130) [PMID 14996217].
   enzyme: Photosystem I P700 chlorophyll a apoprotein A2, encoded by psaB (ATCG00340); located in chloroplast. Note: forms dimer with PsaA.
   enzyme: photosystem I, encoded by psaC (ATCG01060), AT4G12800, psaE2 (AT2G20260.1)
   enzyme: Photosystem I reaction center subunit III, encoded by PsaF (AT1G31330); located in chloroplast; evidence: PMID 10900198. Note: essential for photoautotrophic growth and antenna function.
   enzyme: Photosystem I reaction center subunit psaK, encoded by PsaK (AT1G30380); located in chloroplast; evidence: PMID 10818090. Note: involved in the interaction between light harvesting complex and reaction center in PSI
   enzyme: PSI-G subunit, encoded by PsaG (AT1G55670); evidence: PMID 11707465. Note: possibly a negative regulator of the photosystem I.
   enzyme: PSI-O, encoded by PsaO (AT1G08380); evidence: PMID 11801243
   enzyme: Photosystem I P700 chlorophyll a apoprotein A1, encoded by psaA (ATCG00350); located in chloroplast. Note: forms dimer with PsaB.
   enzyme: Photosystem I reaction center subunit N, encoded by PsaN (AT5G64040); located in chloroplast; evidence: PMID 10230065. Note: electron transfer from plasto cyanin to P700 was reduced in plants lacking PSI-N.
   enzyme: Photosystem I reaction center subunit VI-1, encoded by PsaH1 (AT3G16140); located in chloroplast; evidence: PMID 10196152. Note: PSI-H is essential for efficient electron transfer. It stabilizes the PSI complex. The Arabidopsis genome has two PsaH genes, PsaH1 (AT3G16140) and AT1G52230 (AT1G52230).
4. NADP+ [out] + H+ [out] + 2 reduced ferredoxin [iron-sulfur] cluster [out] <=> 2 oxidized ferredoxin [iron-sulfur] cluster [out] + NADPH [out] (EC 1.18.1.2; 1.18.1.2-RXN)
   enzyme: ferredoxin--NADP(+) reductase, encoded by AT4G05390, AT1G30510, AT1G15140
   enzyme: Ferredoxin--NADP reductase, leaf isozyme 2, chloroplastic, encoded by AT1G20020; evidence: PMID 17335513. Note: The leaf ferredoxin-NADP+-oxidoreductase (AtLFNR2) catalyzing the formation of NADPH from reduced ferredoxin and NADP has been characterized in Arabidopsis thaliana. AtLFNR2 functions in close relationship with another ferredoxin-NADP+-oxidoreductase (AtLFNR1) which is necessary to attach it to the thylakoid membrane and with which it forms a functional heterodimer to regulate the distribution of electrons between the cyclic and linear electron transfer pathways [PMID 17335513].
   enzyme: Ferredoxin--NADP reductase, leaf isozyme 1, chloroplastic, encoded by AT5G66190; evidence: PMID 17335513. Note: The gene encoding the leaf ferredoxin-NADP+-oxidoreductase (AtLFNR1) catalyzing the formation of NADPH from reduced ferredoxin and NADP has been characterized in Arabidopsis thaliana. AtLFNR1 is involved in both the linear and non-linear electron transport chain as demonstrated in an AtLFNR1-deficient T-DNA mutant. AtLFNR1 is also a prerequisite for the attachment of another ferredoxin-NADP+-oxidoreductase (AtLFNR2) to the thylakoid membrane and forms a functional heterodimer with the former enzyme which has been discussed as a way to regulate the distribution of electrons between the cyclic and linear electron transfer pathways according to environmental cues [PMID 17335513].

Genes (50): AT4G37230, PSBO2, NPQ4, PETC, petB, PSAD-1, psaB, psaC, PSAL, PSAF, PSAE-2, PSAK, PSAG, PSAO, psaA, PSAN, PSAH-1, RFNR1, RFNR2, FNR2, FNR1, AT1G15140, ALB3, PPD6, PPD5, AT1G77090, AT1G76450, AT2G28605, PPD1, psbT, PSBW, PSBX, PSBY, PSBR, psbH, psbI, PSBP-1, PSBQA, psbC, psbB, psbA, psbE, psbD, PSBO1, AT1G76570, PSBP-2, PSI-P, PSAE-1, PSAD-2, FdC1

Identifier: PWY-101
Pathway class: Electron Transfer; Photosynthesis
Part of: oxygenic photosynthesis
References: PMID 14871485, 15977059

Summary:
Supporting evidence for this pathway in Arabidopsis thaliana col: This pathway is on the list of Common Viridiplantae Pathways (CVP) generated for the COMET project, which includes pathways that are thought to be present in all or most Viridiplantae species including algae. All UPP pathways are automatically imported into databases regardless of Pathologic predictions. Summary from MetaCyc: Photosynthesis is composed of two processes, the light reactions and the dark reactions. The light reactons take place in the two photosystems - photosystem I and photosystem II, where light energy is harvested and is used to power the transfer of electrons from water, via a series of electron donors and acceptors, to the final acceptor NADP+, which is reduced to NADPH. The NADPH generated by the light reactions is used for sugar synthesis in the dark reactions. The light reactions also generate a proton motive force across the thylakoid membrane, and the proton gradient is used to synthesize ATP. There are two general chemical reactions involved in the light reactions: water oxidation in photosystem II, and NADP reduction in photosystem I. Both of the photosystems are large multiprotein complexes contained within the thylakoid membranes of all types of plants, algae and cyanobacteria, and both photosystems capture the light by means of large antennae systems, consisting of chlorophylls and carotenoids. EC 1.10.3.9 (PSII) utilizes solar energy for splitting water molecules, and transfers the electrons obtained from the water molecule via an electron transfer chain that ends with a plastoquinone. The excitation of the photosystem II reaction center (RC) via light absorption by chlorophylls in the antenna drives the transfer of a very high potential electron from the cluster of four chlorophylls bound to the D1- and D2-proteins (known as P680) to a pheophytin acceptor, resulting in a P680* radical. The radical transfers the electron to a firmly bound a plastoquinone (PQ) called QA, which transfers it to a second, not firmly bound PQ, called QB. When QB is fully reduced and protonated to a plastoquinol (PQH2) form, it diffuses from the QB-binding site into the lipid matrix of the membrane (for more information see photosystem II). The path between the two photosystems is not direct. The QB plastoquinone first transfers the electrons to a third complex, EC 7.1.1.6 (better known as the cytochrome b6f complex), where the electrons are transferred to the protein plastocyanin. Finally plastocyanin travels to EC 1.97.1.12, and delivers the electrons to one of its components, P700, which is located on the inside of the thylakoids (the lumen). Under copper deprivation conditions cytochrome c6 substitutes for plastocyanin. Photosystem I (PS I) catalyzes the light driven electron transfer from plastocyanin or cytochrome c6 to ferredoxin, which is on the stromal side of the membrane. As in photosystem II, photosystem I performs both light capturing and electron transfer. The light capturing is performed by the large antenna system that consists of 90 antenna chlorophylls and 22 carotenoids. The electron transport chain consists of six chlorophylls, two phylloquinones and three [4Fe-4S] iron-sulfur clusters. The electron transfer chain of PS I starts with P700, a heterodimer of a chlorophyll a and a chlorophyll a' (the C13 epimer of chlorophyll a). As in photosystem II, a high energy electron is removed from P700 after excitation by light, and that electron is transferred through the system. The role of the electron delivered from photosystem II by plastocyanin is to re-reduce P700. From P700 the electron is transferred stepwise to A (a chlorophyll a molecule), A0 (another chlorophyll a molecule), A1 (a phylloquinone molecule) and then through three 4Fe4S clusters, named FX, FA and FB. From the terminal 4Fe4S cluster, FB, the electron is transferred to the 2Fe2S cluster of a ferredoxin, which leaves photosystem I and transfers the electron to the EC 1.18.1.2, where NADP+ is finally reduced to NADPH. Under conditions of iron limitation, a flavodoxin may replace the ferredoxin [PMID 15977059]. Cyanobacterial PS I can exist in both trimeric and monomeric forms. The trimeric form has been shown to be the prominent oligomeric state at low light intensity. The monomeric unit of PSI from Synechococcus elongatus consists of 12 protein subunits, to which 127 cofactors are non-covalently bound. Some components of photosystem I and photosystem II in plants are different from those in photosynthetic microbes.
